# TAB2
Type: protein
Organism: Homo sapiens
Identifier: Q9NYJ8
Protein name: TGF-beta-activated kinase 1 and MAP3K7-binding protein 2

Targets:
- TAB2 up-regulates JNK (protein family) by binding. PMID 25290089
- TAB2 up-regulates the activity of MAP3K7 by binding. PMID 14670075, PMID 14633987, PMID 8638164
- TAB2 up-regulates p38 (protein family) by binding. PMID 25290089